Pentose phosphate pathway in Rhizorhabdus wittichii (strain DSM 6014 / CCUG 31198 / JCM 15750 / NBRC 105917 / EY 4224 / RW1) (Sphingomonas wittichii)

Class: Carbohydrate degradation

Sub-pathway: D-glyceraldehyde 3-phosphate and beta-D-fructose 6-phosphate from D-ribose 5-phosphate and D-xylulose 5-phosphate (non-oxidative stage)
Step 2 of 3: Transaldolase, gene tal (Swit_0219), UniProt A5V2S4, EC 2.2.1.2
  D-sedoheptulose 7-phosphate + D-glyceraldehyde 3-phosphate = D-erythrose 4-phosphate + beta-D-fructose 6-phosphate [RHEA:17053]
  Location: Cytoplasm
  Evidence for the pathway: by sequence model
